Organism: Caenorhabditis elegans

Receptors in cell-cell communication lists:
1. mec-10 (Degenerin mec-10): listed by Armingol 2022; Mechanosensory mechanism; ecm-component; ECM protein to DEG/ENaC channel (receptor of ECM mec proteins); literature supported
2. mec-4 (Degenerin mec-4): listed by Armingol 2022; Mechanosensory mechanism; ecm-component; ECM protein to DEG/ENaC channel (receptor of ECM mec proteins); literature supported

Ligand: mec-1